S-adenosyl-L-methionine biosynthesis in Yersinia pestis

Class: Amino-acid biosynthesis

Sub-pathway: S-adenosyl-L-methionine from L-methionine
Step 1 of 1: S-adenosylmethionine synthase, gene metK (YPO0931), UniProt Q8ZHG7, EC 2.5.1.6
  L-methionine + ATP + H2O = S-adenosyl-L-methionine + phosphate + diphosphate [RHEA:21080]
  Cofactors: Mg(2+), K(+)
  Location: Cytoplasm
  Function: Catalyzes the formation of S-adenosylmethionine (AdoMet) from methionine and ATP. The overall synthetic reaction is composed of two sequential steps, AdoMet formation and the subsequent tripolyphosphate hydrolysis which occurs prior to release of AdoMet from the enzyme.
  Evidence for the pathway: by sequence model
